a holo-[spectinabilin polyketide synthase] (cpd48941) in ModelSEED biochemistry

formula C14H26N3O8PR2S, charge 0; SMILES *[NH2+][C@@H](COP(=O)([O-])OCC(C)(C)[C@@H](O)C(=O)NCCC(=O)NCCS)C(*)=O

MetaCyc Spectinabilin-PKS

Formed in:
- (2Z,4Z,8E,10E,12E,14E)-3,5-dihydroxy-2,4,8,10,12,14-hexamethyl-15-(4-nitrophenyl)pentadeca-2,4,8,10,12,14-hexaenoyl-[spectinabilin polyketide synthase] <=> demethyldeoxyspectinabilin + a holo-[spectinabilin polyketide synthase] (rxn57661)
Consumed in:
- 6 NADPH + 13 H+ + Malonyl-CoA + 6 D-methylmalonyl-CoA + 4-nitrobenzoyl-CoA + a holo-[spectinabilin polyketide synthase] <=> 5 H2O + 6 NADP + 8 CoA + 7 CO2 + (2Z,4Z,8E,10E,12E,14E)-3,5-dihydroxy-2,4,8,10,12,14-hexamethyl-15-(4-nitrophenyl)pentadeca-2,4,8,10,12,14-hexaenoyl-[spectinabilin polyketide synthase] (rxn60082)